Organism: Homo sapiens
Source: CellChatDB, pathway

Members (4):
- ESR1, ESR2, GPER1, NR1I2

Category: Estradiol